Mir185 (MGI:MGI:2676849)
Organism: Mus musculus
Type: Gene Ontology causal activity model

Annotated activities:
- Mir185 acts causally upstream of or within regulation of SMAD protein signal transduction [PMID 23390484]
- Mir185 acts causally upstream of or within cellular response to leukemia inhibitory factor [PMID 20439489]